SEED subsystem: Glycolysis and Gluconeogenesis

This Subsystem has been constructed by Ross Overbeek and is currently maintained by Sveta Gerdes. This SS describes mostly eubacteria, archaeal EMP with its unique enzymes and fascinating variations is encoded in SS “Glycolysis and Gluconeogenesis, including Archaeal enzymes”.

Glycolysis (Embden-Meyerhof-Parnas pathway, EMP) is the most common sequence of reactions for the conversion of glucose-6-P into pyruvate in all domains of life. It generates ATP, reduced equivalents, and precursor metabolites for a multitude of essential cellular processes. During growth on substrates other then sugars, essential glycolytic intermediates are synthesized via glyconeogenesis, reversion of EMP. While Glycolysis and glyconeogenesis (as well as other central metabolic routes) are well-conserved in bacteria and eukaryotes, Archaea have developed unique variants of EMP, presented in separate subsystem: “Glycolysis and Gluconeogenesis, including Archaeal enzymes”. A diagram of this pathway is posted on FIG Forum at: http://brucella.uchicago.edu/SubsystemForum/showthread.php?p=350#post350

Out of 10 enzymatic steps, which constitute classical EMP, 7 are reversible and work in glyconeogenesis as well. However, glycolytic reactions catalyzed by the following enzymes are not reversible:
(i) 6-phosphofructokinase (EC 2.7.1.11),
(ii) Pyruvate kinase (EC 2.7.1.40),
(iii) some forms of glyceraldehyde 3-phosphate dehydrogenase (see below)

They are bypassed during glyconeogenesis via:
(i) Fructose-1,6-bisphosphatase (EC 3.1.3.11),
(ii) PEP synthase (EC 2.7.9.2) or/and Pyruvate,phosphate dikinase (EC 2.7.9.1),
(iii) NAD(P)-dependent glyceraldehyde 3-phosphate dehydrogenase
respectively or by utilizing other central metabolic pathways.